EC 5.4.3.9: glutamate 2,3-aminomutase (BRENDA)
Reaction: L-glutamate = 3-aminopentanedioate
Class: Isomerases > Intramolecular transferases > Transferring amino groups

Protein:
- Clostridium subterminale, Clostridium subterminale SB4 [Chen 2007]
- gene eam; Clostridioides difficile [Ruzicka 2007]

Natural substrates and products:
- beta-glutamate -> 3-aminopentanedioate; Clostridium subterminale, Clostridium subterminale SB4, Clostridioides difficile [Chen 2007, Ruzicka 2007]
- L-glutamate -> 3-aminopentanedioate; Clostridium subterminale, Clostridium subterminale SB4, Clostridioides difficile [Chen 2007, Ruzicka 2007]

Substrates and products:
- equilibrium constants for reaction of glutamate 2,3-aminomutase favor the beta-isomer, structural aspects of enantioselectivity, overview. Greater enthalpic stability of beta-glutamate relative to L-glutamate; Clostridium subterminale, Clostridium subterminale SB4 [Chen 2007]
- no activity with L-lysine by the recombinant enzyme; Clostridioides difficile [Ruzicka 2007]

Cofactors:
- pyridoxal 5'-phosphate; Clostridium subterminale [Chen 2007]
- pyridoxal 5'-phosphate (enzyme-bound, one molecule per subunit); Clostridioides difficile [Ruzicka 2007]

Metals and ions:
- Fe2+ (required, iron-sulfide cluster [4Fe-4S], the iron-sulfur cluster in glutamate 2,3-aminomutase is labile duirng purification); Clostridioides difficile [Ruzicka 2007]

Inhibitors (-):
- O2 (glutamate-specific 2,3-aminomutases is sensitive to molecular oxygen which oxidizes the [4Fe-4S]1+ cluster required for catalysis to [4Fe4S]2+); Clostridioides difficile [Ruzicka 2007]

Function:
- evolution (glutamate 2,3-aminomutase is a member of the radical SAM superfamily of enzymes. The highly active glutamate 2,3-aminomutase that is homologous with lysine 2,3-aminomutase); Clostridioides difficile [Ruzicka 2007]

pH optimum:
- 8 (assay at); Clostridioides difficile [Ruzicka 2007]

Temperature optimum:
- 37 °C (assay at); Clostridioides difficile [Ruzicka 2007]

Cloning:
- gene eam, DNA and amio acid sequence determination and analysis, functional expression in Escherichia coli BL21 (DE3) CodonPlus RILP cells; Clostridioides difficile [Ruzicka 2007]

Purification:
- recombinant enzyme from Escherichia coli by ammonium sulfate fractuionation, hydrophobic interaction chromatography, anion exchange chromatography, another step of ammonium sulfate fractionation, centrifugation, and gel filtration; Clostridioides difficile [Ruzicka 2007]

References:
[Chen 2007] Chen, D.; Tanem, J.; Frey, P.A. Basis for the equilibrium constant in the interconversion of L-lysine and L-beta-lysine by lysine 2,3-aminomutase (2007), Biochim. Biophys. Acta, 1774, 297-302.
[Ruzicka 2007] Ruzicka, F.J.; Frey, P.A. Glutamate 2,3-aminomutase: a new member of the radical SAM superfamily of enzymes (2007), Biochim. Biophys. Acta, 1774, 286-296.